Reaction: H+ + NADPH + Ketopantoyl lactone <-> Unknown + NADP+ (SABIO-RK)

Candida magnoliae: carbonyl reductase (NADPH) (EC 1.1.1.184), crs1 (Q9C4B3). Source: Purification and characterization of NADPH-dependent carbonyl reductase, involved in stereoselective reduction of ethyl 4-chloro-3-oxobutanoate, from Candida magnoliae (PMID 9532783).
  H+ + Ketopantoyl lactone + NADPH => NADP+ + Unknown; rate law Michaelis-Menten; pH 7, 37 °C; concentration(Ketopantoyl lactone) 0.002 M, concentration(NADPH) 0.00032 M, Km(Ketopantoyl lactone) 0.01 M, Vmax 0.006833 mol s^-1 g^-1